# APC;SLC;SLC5
Organism: Homo sapiens
Source: Surfaceome, subclasses

Members (12):
- SLC5A1, SLC5A10, SLC5A11, SLC5A12, SLC5A2, SLC5A3, SLC5A4, SLC5A5, SLC5A6, SLC5A7, SLC5A8, SLC5A9